MAP upregulates a novel iron pathway, irtAB, for iron assimilation in response to host nitric oxide synthase-2 expression
Host-Mycobacterium avium subsp. paratuberculosis interactome reveals a novel iron assimilation mechanism linked to nitric oxide stress during early infection. Elise A Lamont, et al. BMC Genomics. 2013;14:694-694. PMC3832399, F10

MAP upregulates a novel iron pathway, irtAB, for iron assimilation in response to host nitric oxide synthase-2 expression. Interactome network analysis identified a network composed of 4 genes (MAP3734c-3736c and MAP3737). MAP3734c-3736c forms an iron regulation pathway and is the equivalent of irtAB in M. tuberculosis H37Rv. A) IrtA (MAP3735c and MAP3736c) binds and releases non-ferrated carboxymycobactin (cMyco) into the host cell. cMyco binds iron (Fe-cMyco) and is transported back into MAP via MAP2960c (not identified in interactome) and IrtB (MAP3734c). MAP3737, a PPE protein, may serve as a signal transduction molecule and sense NO buildup. Upregulation of this pathway is linked to NOS-2 expression by the host. Figure is based in part by Farhana et al. []. B)MAP3734c-3736c forms a homodimer and transport Fe-cMyco inside the MAP cell. Once Fe-cMyco is inside, the FAD-binding domain of IrtA (MAP3735c and MAP3736c) becomes activated and binds to flavin, which accepts electrons from NAD(P)H. This allows flavin reductase to function as an iron reductase. Reduction of Fe3+ to Fe2+ dissociates iron from carboxymycobatin so it can be utilized by MAP.
